RPL13AP7 (Homo sapiens): relations recorded in Comparative Toxicogenomics Database

RPL13AP7 is affected by chloropicrin [PMID 26352163]; methylparaben [PMID 31745603]; temozolomide [PMID 31758290]; tunicamycin [PMID 29453283].